Pathway figure: Schematic representation of the dual role of 25-HC in the sterol biosynthesis pathway and the IFN--regulated innate immune response using SBGN system (inset shows key)
Paper: Rapid proteasomal elimination of 3-hydroxy-3-methylglutaryl-CoA reductase by interferon- in primary macrophages requires endogenous 25-hydroxycholesterol synthesis. Hongjin Lu, et al. Steroids. 2015 Jul;99:219-229. PMC4503878, F6
Text mining of the figure suggests these Homo sapiens genes: HMGCR, ATF3, CH25H
